Pathway figure: SUMOylation and SAFB2 in PDAC Progression
Paper: SUMOylation substrate encoding genes as prognostic biomarkers in pancreatic ductal adenocarcinoma with functional assessment of SAF-B2
. Xiangjun Wang, et al. Front Pharmacol. 2025;16(NA). PMC12040899, F10
Text mining of the figure suggests these Homo sapiens genes: AHNAK2, SAFB2, KRAS, CTNNB1

Caption: SUMOylation and SAFB2 in PDAC Progression. This schematic illustrates the role of SUMOylation in promoting PDAC progression and the therapeutic potential of its inhibition via TAK-981, which significantly reduces tumor cell proliferation. High Sscore cells exhibit genome variation, reduced immune infiltration, drug resistance, and activation of pathways such as EMT and angiogenesis. SAFB2, downregulated in PDAC, inhibits the progression of PDAC by suppressing the Wnt/β-Catenin signaling pathway, highlighting its tumor-suppressive function
